PISD (Homo sapiens): relations recorded in Recon X
These relations were computed from reaction records, so a cited paper may support only one of the underlying steps.

PISD catalyses a step that follows the step catalysed by ATP10A [PMID 9370338, 10198212, 10856717, 11353404, 15052331]; ATP8A1 [PMID 9370338, 10198212, 10856717, 11353404, 15052331].
PISD controls consumption of phosphatidyl-L-serine [PMID 9370338, 15052331].
PISD controls production of phosphatidylethanolamine [PMID 9370338, 15052331].